Organism: Homo sapiens
Source: CORUM
Cell line: in vitro
Purification: x-ray crystallography
Reference: PMID 12004076

Subunits (3):
- ELOC (elongin C): Elongin-C
- VHL (von Hippel-Lindau tumor suppressor): von Hippel-Lindau disease tumor suppressor
- ELOB (elongin B): Elongin-B

Complex: ELOB-ELOC-VHL complex
Synonyms: VHL-ElonginB-ElonginC complex; VBC complex; TCEB1-TCEB2-VHL complex
Functions: regulation of hypoxia-inducible factor-1alpha signaling pathway; regulation of ubiquitin-dependent protein catabolic process
